Coenzyme A biosynthesis in Vibrio parahaemolyticus serotype O3:K6 (strain RIMD 2210633)

Class: Cofactor biosynthesis

Sub-pathway: CoA from (R)-pantothenate
Step 2 of 5: Coenzyme A biosynthesis bifunctional protein CoaBC, gene coaBC (VP0181), UniProt Q87T89, EC 4.1.1.36, 6.3.2.5
  N-[(R)-4-phosphopantothenoyl]-L-cysteine + H(+) = (R)-4'-phosphopantetheine + CO2 [RHEA:16793]
  (R)-4'-phosphopantothenate + L-cysteine + CTP = N-[(R)-4-phosphopantothenoyl]-L-cysteine + CMP + diphosphate + H(+) [RHEA:19397]
  Cofactors: Mg(2+), FMN
  Evidence for the pathway: by sequence model
Step 3 of 5: Coenzyme A biosynthesis bifunctional protein CoaBC, gene coaBC (VP0181), UniProt Q87T89, EC 4.1.1.36, 6.3.2.5
  N-[(R)-4-phosphopantothenoyl]-L-cysteine + H(+) = (R)-4'-phosphopantetheine + CO2 [RHEA:16793]
  (R)-4'-phosphopantothenate + L-cysteine + CTP = N-[(R)-4-phosphopantothenoyl]-L-cysteine + CMP + diphosphate + H(+) [RHEA:19397]
  Cofactors: Mg(2+), FMN
  Evidence for the pathway: by sequence model
Step 4 of 5: Phosphopantetheine adenylyltransferase, gene coaD (VP0190), UniProt Q87T80, EC 2.7.7.3
  (R)-4'-phosphopantetheine + ATP + H(+) = 3'-dephospho-CoA + diphosphate [RHEA:19801]
  Cofactors: Mg(2+)
  Location: Cytoplasm
  Evidence for the pathway: by sequence model
Step 5 of 5: Dephospho-CoA kinase, gene coaE (VP2527), UniProt Q87LT4, EC 2.7.1.24
  3'-dephospho-CoA + ATP = ADP + CoA + H(+) [RHEA:18245]
  Location: Cytoplasm
  Function: Catalyzes the phosphorylation of the 3'-hydroxyl group of dephosphocoenzyme A to form coenzyme A.
  Evidence for the pathway: by sequence model
